Rere (MGI:MGI:2683486)
Organism: Mus musculus
Type: Gene Ontology causal activity model

Annotated activities:
- Rere acts causally upstream of or within cerebellar Purkinje cell layer maturation [PMID 24466353]
- Rere acts causally upstream of or within chromatin remodeling [PMID 14645126]
- Rere acts causally upstream of or within branching morphogenesis of a nerve [PMID 24466353]
- Rere acts causally upstream of or within radial glia guided migration of Purkinje cell [PMID 24466353]
- Rere acts causally upstream of or within cerebellum development [PMID 24466353]
- Rere acts causally upstream of or within dendrite morphogenesis [PMID 24466353]
- Rere acts causally upstream of or within cerebellar granule cell precursor proliferation [PMID 24466353]
- Rere has protein binding; input Hdac1 [PMID 14645126]
- Rere has protein binding [PMID 17150957]
- Rere has transcription coactivator activity [PMID 17150957]
- Rere has transcription corepressor activity [PMID 17150957]
Other statements:
- Rere (located in nucleus) [PMID 24466353]
- Rere (part of histone deacetylase complex) [PMID 14645126]